Organism: Mycobacterium tuberculosis H37Rv
Source: Abasy Atlas

Repressed targets (1):
- Rv3161c, dioxygenase: weak evidence

Targets with no stated sign (13):
- Rv3811, hypothetical protein: weak evidence
- wag31, cell wall synthesis protein Wag31: weak evidence
- rpsD, 30S ribosomal protein S4: weak evidence
- espA, ESX-1 secretion-associated protein EspA: weak evidence
- Rv1870c, hypothetical protein: weak evidence
- Rv3479, transmembrane protein: weak evidence
- PE22, PE family protein PE22: weak evidence
- rpoA, DNA-directed RNA polymerase subunit alpha: weak evidence
- lsr2, iron-regulated H-NS-like protein: weak evidence
- Rv1116, hypothetical protein: weak evidence
- Rv1573, phage protein: weak evidence
- Rv2307B, glycine-rich protein: weak evidence
- Rv1572c: weak evidence

Regulon: Rv3160c regulon
Regulator gene: TetR family transcriptional regulator
